Regulated entity: ATN1
Type: protein
Organism: Homo sapiens
Identifier: P54259
Protein name: Atrophin-1

Curated causal relations that act on it:
- JNK (protein family: MAPK8, MAPK9, MAPK10) down-regulates the activity of ATN1 by phosphorylation.
  Evidence (PMID 12812981; Homo sapiens, brain; inferred from 70% family members): Dentatorubral-pallidoluysian atrophy protein is phosphorylated by c-jun nh2-terminal kinase. serine 734 of the drpla protein is a phospho-acceptor site by jnk. The phosphorylation may be coupled to the activation of a protease. The molecular size of drpla protein detected in the rat brain with the specific phosphopeptide antibody was 150_kda, which was slightly smaller than that expected from the sequence and the results with the human protein. The phosphorylated forms of ha-tagged human drpla gradually disappeared after osmotic treatment,
- MAPK10 (Mitogen-activated protein kinase 10) down-regulates the activity of ATN1 by phosphorylation at Ser739 (EEYETPEsPVPPARS).
  Evidence (PMID 12812981; Homo sapiens, brain): Dentatorubral-pallidoluysian atrophy protein is phosphorylated by c-jun nh2-terminal kinase. serine 734 of the drpla protein is a phospho-acceptor site by jnk. The phosphorylation may be coupled to the activation of a protease. The molecular size of drpla protein detected in the rat brain with the specific phosphopeptide antibody was 150_kda, which was slightly smaller than that expected from the sequence and the results with the human protein. The phosphorylated forms of ha-tagged human drpla gradually disappeared after osmotic treatment,
- MAPK8 (Mitogen-activated protein kinase 8) down-regulates the activity of ATN1 by phosphorylation at Ser739 (EEYETPEsPVPPARS).
  Evidence (PMID 12812981; Homo sapiens, brain): Dentatorubral-pallidoluysian atrophy protein is phosphorylated by c-jun nh2-terminal kinase. serine 734 of the drpla protein is a phospho-acceptor site by jnk. The phosphorylation may be coupled to the activation of a protease. The molecular size of drpla protein detected in the rat brain with the specific phosphopeptide antibody was 150_kda, which was slightly smaller than that expected from the sequence and the results with the human protein. The phosphorylated forms of ha-tagged human drpla gradually disappeared after osmotic treatment,
- MAPK9 (Mitogen-activated protein kinase 9) down-regulates the activity of ATN1 by phosphorylation at Ser739 (EEYETPEsPVPPARS).
  Evidence (PMID 12812981; Homo sapiens, brain): Dentatorubral-pallidoluysian atrophy protein is phosphorylated by c-jun nh2-terminal kinase. serine 734 of the drpla protein is a phospho-acceptor site by jnk. The phosphorylation may be coupled to the activation of a protease. The molecular size of drpla protein detected in the rat brain with the specific phosphopeptide antibody was 150_kda, which was slightly smaller than that expected from the sequence and the results with the human protein. The phosphorylated forms of ha-tagged human drpla gradually disappeared after osmotic treatment,